SynGO synapse annotation of Elfn1
GO-CAM causal activity model. Organism: Mus musculus.
Rationale: Figure 1b: in a series of biochemical fractions from mouse brain, transmembrane protein Elfn1 was enriched in PSD and synaptic membrane fractions. Figure 1j: Double immunofluorescence staining of the hippocampal CA1 and DG regions for Elfn1 and mGluR1a (GRM1) showed partial overlap and confirmed postsynaptic spine localization for Elfn1. Figure 2a: postsynaptic Elfn1 recruits presynaptic mGluR7 (GRM7). Overexpression of GFP-Elfn1 strongly increased mGluR7 intensity in dissociated hippocampal neurons. Figure 2c: Triple immunolabeling of endogenous Elfn1, mGluR7 (GRM7) and Vglut1 in untransfected hippocampal neurons at DIV51. mGluR7 signals overlapped with Vglut1 and were adjacent to Elfn1 signals. Figure 3: Elfn1 binds mGluR7 (GRM7) in knockout controlled reverse-immunoprecipitation.. Experimental description: Results, Figure 1 legend: "Double immunofluorescence staining of the hippocampal CA1 and DG regions. Vibratome coronal sections from 4-month-old WT mouse brain were stained with anti-Elfn1 (magenta) and anti-mGluR1a (green)." antibody: "For production of anti-Elfn antibodies, rabbits were immunized with a synthesized C-terminal Elfn1 peptide (aa 817-828), purified Elfn1-GST (glutathione S-transferase)"
Gene products: Elfn1

Annotated activities:
1. activity of Elfn1 [cell fractionation, cell-based assay, confocal microscopy, immunodetection assay, over expression analysis, qualitative western immunoblotting: PMID 25047565]
   occurs in: postsynaptic density membrane (part of glutamatergic synapse (part of hippocampal formation)) [PMID 25047565]